Reaction: UDP (MNXM1102128) + H(+) (MNXM1) + kaempferol 3-O-beta-D-glucosyl-(1->2)-beta-D-glucosyl-(1->2)-beta-D-glucoside (MNXM737575) = UDP-alpha-D-glucose (MNXM1364019) + kaempferol 3-O-beta-D-glucosyl-(1->2)-beta-D-glucoside (MNXM730873)
Mass and charge balanced.
Compounds:
- UDP (MNXM1102128; chebi:58223), C9H11N2O12P2, charge -3, SMILES O=C1C=CN([C@@H]2O[C@H](COP(=O)([O-])OP(=O)([O-])[O-])[C@@H](O)[C@H]2O)C(=O)N1
- H(+) (MNXM1; mnx:PROTON), H, charge 1, SMILES [H+]
- kaempferol 3-O-beta-D-glucosyl-(1->2)-beta-D-glucosyl-(1->2)-beta-D-glucoside (MNXM737575; chebi:31744), C33H40O21, charge 0, SMILES O=C1C(O[C@@H]2O[C@H](CO)[C@@H](O)[C@H](O)[C@H]2O[C@@H]2O[C@H](CO)[C@@H](O)[C@H](O)[C@H]2O[C@@H]2O[C@H](CO)[C@@H](O)[C@H](O)[C@H]2O)=C(C2=CC=C(O)C=C2)OC2=CC(O)=CC(O)=C12
- UDP-alpha-D-glucose (MNXM1364019; chebi:58885), C15H22N2O17P2, charge -2, SMILES O=C1C=CN([C@@H]2O[C@H](COP(=O)([O-])OP(=O)([O-])O[C@H]3O[C@H](CO)[C@@H](O)[C@H](O)[C@H]3O)[C@@H](O)[C@H]2O)C(=O)N1
- kaempferol 3-O-beta-D-glucosyl-(1->2)-beta-D-glucoside (MNXM730873; chebi:31743), C27H30O16, charge 0, SMILES O=C1C(O[C@@H]2O[C@H](CO)[C@@H](O)[C@H](O)[C@H]2O[C@@H]2O[C@H](CO)[C@@H](O)[C@H](O)[C@H]2O)=C(C2=CC=C(O)C=C2)OC2=C1C(O)=CC(O)=C2

The same reaction in each source database:
- KEGG: Kaempferol 3-O-beta-D-glucosyl-(1->2)-beta-D-glucoside + UDP-glucose <=> Kaempferol 3-sophorotrioside + UDP
- ModelSEED: UDP-glucose + Sophoraflavonoloside = UDP + Kaempferol 3-sophorotrioside

Names: UDP-glucose:flavonol-3-O-beta-D-glucosyl-(1->2)-beta-D-glucoside 2'''-O-beta-D-glucosyltransferase; 2'''-O-beta-D-glucosyltransferase; R06805; UDP-glucose:flavonol-3-O-beta-D-glucosyl-(1->2)-beta-D-glucoside; flavonol-3-O-glycoside glucosyltransferase
EC numbers: 2.4.1.240 (flavonol-3-O-glycoside glucosyltransferase)
Source identifiers: KEGG R06805, ModelSEED rxn04620
MetaNetX MNXR152438
